Vitamin A and carotenoid metabolism
Homo sapiens pathway, WikiPathways WP716
Classified as: retinol metabolic pathway; retinal pigment epithelial cell; enterocyte; vitamin A and metabolites signaling pathway; metabolic pathway of cofactors, vitamins, nutrients

This pathway is about carotenoid and vitamin A metabolism. The initial version was created by the NuGO focusteam on Carotenoid metabolism. It was used to test a text mining workflow which added some additional entities (see Waagmeester et al. 2009 [1).

How the pathway is wired (the order is not curated; it follows the arrows of the diagram):
1. Betacarotene -- Betacarotene
2. Betacarotene is converted to Retinal Vitamin A aldehyde (catalysed by BCO1; Rhea 32888)
3. Retinal Vitamin A aldehyde leads to Retinol Vitamin A (with SDR16C5)
4. Retinol Vitamin A leads to Retinyl ester (with LRAT)
5. RE + dietary lipids leads to Retinyl ester
6. Retinyl ester leads to All-trans retinol vitamin A (with (DGAT1, LRAT, AWAT2))
7. Retinyl ester leads to 11-cis-Retinol (with RPE65)
8. All-trans retinol vitamin A leads to All-trans retinal (with DHRS3)
9. All-trans retinol vitamin A leads to Retinyl ester
10. All-trans retinol vitamin A is converted to 9-cis-Retinol (Rhea 55349)
11. All-trans retinol vitamin A is converted to All-trans-13,14-dihydroretinol (catalysed by RETSAT; Rhea 19195; PMID 15358783)
12. All-trans retinal leads to All-trans retinol vitamin A
13. All-trans retinal is converted to All-trans retinoic acid Vitamin A acid (catalysed by (ALDH1A1, ALDH1A2, ALDH1A3); Rhea 42081)
14. All-trans retinoic acid Vitamin A acid is converted to 4-oxo-Retinoic acid (catalysed by (CYP26B1, CYP2E1, CYP26A1))
15. 9-cis-Retinol leads to 9-cis-Retinal
16. 9-cis-Retinal is converted to 9-cis-Retinoic acid (catalysed by (ALDH1A1, ALDH1A2, ALDH1A3); Rhea 42085)
17. 9-cis-Retinal leads to 9-cis-Retinol
18. All-trans-13,14-dihydroretinol is converted to 13,14 dihydroretinal (PMID 15911617)
19. 13,14 dihydroretinal leads to All-trans-13,14-dihydroretinol
20. 13,14 dihydroretinal is converted to 13,14-dihydroretinoic acid (PMID 15911617)
21. 13,14-dihydroretinoic acid is converted to 4-oxo-13,14-dihydroretinoic acid (catalysed by (CYP26B1, CYP2E1, CYP26A1); PMID 15911617)
22. 11-cis-Retinol leads to 11-cis-Retinal (with (RDH5, RDH12))
23. Retinol Vitamin A -- Retinol Vitamin A
24. Betacarotene -- Betacarotene (with SCARB1)
25. Betacarotene is converted to Beta 10' apocarotenal (catalysed by BCO2; Rhea 26390)
26. Betacarotene is converted to All-trans retinal (catalysed by BCO1; Rhea 32888)
27. Beta 10' apocarotenal leads to All-trans retinal (with BCO1; dashed line)
28. Canthaxanthin inhibits BCO1
29. Lycopene inhibits BCO1
30. (RARA, RXRB, RXRA, RARG, RXRG, RARB) leads to MAPK (MAPK1) (dashed line)
31. CYP26A1 leads to (RARA, RXRB, RXRA, RARG, RXRG, RARB)
32. (RARA, RXRB, RXRA, RARG, RXRG, RARB) leads to PPAR pathways
33. (RARA, RXRB, RXRA, RARG, RXRG, RARB) leads to (CYP26B1, CYP2E1, CYP26A1)
34. (RARA, RXRB, RXRA, RARG, RXRG, RARB) leads to SULT1A1

Also drawn, without a connecting line: Lutein; ABCG5; NPC1L1; SCARB1; CD36; ABCG8; LPL; Beta-cryptoxanthin; Alpha-carotene; Zeaxanthin; Astaxanthin; Vitamin D3; Violaxanthin; ADH1A; ADH4; RDH5; RDH8; RDH10; RDH12; ALDH1A1; SULT2B1; ALDH1A2; RLBP1; ALDH1A3; RBP1; CRABP1; RBP2; CRABP2; RBP4; RBP7

Members (43): BCO1, DGAT1, RBP7, ALDH1A1, RARA, ALDH1A2, ABCG8, RDH12, RDH5, DHRS3, CYP26B1, NPC1L1, ALDH1A3, ABCG5, LPL, CYP2E1, RPE65, BCO2, MAPK1, SCARB1, SULT2B1, LRAT, RXRB, RDH10, RETSAT, RBP1, RXRA, ADH4, SULT1A1, CYP26A1, AWAT2, CD36, RARG, RDH8, ADH1A, RXRG, CRABP2, CRABP1, RLBP1, RBP2, RBP4, RARB, SDR16C5

Compounds: Betacarotene (HMDB0000561), Retinol Vitamin A (HMDB0000305), 4-oxo-13,14-dihydroretinoic acid (LIPID MAPS LMPR01090068), 11-cis-Retinol (HMDB0006216), All-trans retinol vitamin A (HMDB0000305), 4-oxo-Retinoic acid (HMDB0006285), Beta-cryptoxanthin (HMDB0002268), Zeaxanthin (HMDB0002789), Lutein (HMDB0003233), 11-cis-Retinal (HMDB0002152), Lycopene (HMDB0003000), Retinyl ester (HMDB0003598), All-trans retinal (HMDB0001358), All-trans-13,14-dihydroretinol (LIPID MAPS LMPR01090047), 9-cis-Retinal (HMDB0006218), Vitamin D3 (HMDB0000876), All-trans retinoic acid Vitamin A acid (HMDB0001852), Violaxanthin (HMDB0003101), 13,14 dihydroretinal (LIPID MAPS LMPR01090067), Canthaxanthin (HMDB0003154), 13,14-dihydroretinoic acid (LIPID MAPS LMPR01090066), 9-cis-Retinoic acid (LIPID MAPS LMPR01090065), Astaxanthin (HMDB0002204), 9-cis-Retinol (HMDB0006217), Alpha-carotene (HMDB0003993), Beta 10' apocarotenal (LIPID MAPS LMPR01071053), Retinal Vitamin A aldehyde (HMDB0001358)

Diagram labels: Diet; Legend; ROL: Retinol RA: Retinoic acid RE: Retinyl ester RPE: Retinal pigment epithelium; chylomicron; Enterocyte; RE + dietary lipids; Blood; Nucleus; Nuclear receptors; Retinal pigment epithelium specific; Cytochrome P450 family; 11-cis binding protein; Gap junction communication; ROL-binding proteins; RA-binding proteins; Rhodopsin formation
Notes on components:
- DGAT1: "ARAT" originally
- BCO2: "Bcdo2" originally
- AWAT2: "Awat" originally
- BCO1: "Bcmo1" originally
- ADH1A: "Adh1" originally
- SDR16C5: "Retinol dehydrogenases" originally
Literature for components:
- Zeaxanthin: PMID 3372162, 1444060
- Lutein: PMID 3372162, 1595584, 1416048
- RETSAT: PMID 18289917
- Vitamin D3: PMID 9627692, 10227052, 11585356, 3019190
- Alpha-carotene: PMID 8017322, 12937841, 8878137, 9453379, 12806616, 8948389
References:
- Balmer JE et al. (2002) Gene expression regulation by retinoic acid. J Lipid Res. PMID 12401878
- Olmedilla B et al. (1994) Seasonal and sex-related variations in six serum carotenoids, retinol, and alpha-tocopherol. Am J Clin Nutr. PMID 8017322
- Micozzi MS et al. (1992) Plasma carotenoid response to chronic intake of selected foods and beta-carotene supplements in men. Am J Clin Nutr. PMID 1595584
- Bendich A et al. (1989) Biological actions of carotenoids. FASEB J. PMID 2656356
- Khachik F et al. (1992) Separation and identification of carotenoids and their oxidation products in the extracts of human plasma. Anal Chem. PMID 1416048
- Huet F et al. (1997) Vitamin A deficiency and nocturnal vision in teenagers with cystic fibrosis. Eur J Pediatr. PMID 9453379
- Handelman GJ et al. (1988) Carotenoids in the human macula and whole retina. Invest Ophthalmol Vis Sci. PMID 3372162
- Ruhl CE et al. (2003) Relation of elevated serum alanine aminotransferase activity with iron and antioxidant levels in the United States. Gastroenterology. PMID 12806616
- Johansson S et al. (2001) Vitamin A antagonizes calcium response to vitamin D in man. J Bone Miner Res. PMID 11585356
- Moise AR et al. (2005) Metabolism and transactivation activity of 13,14-dihydroretinoic acid. J Biol Chem. PMID 15911617
- Boosalis MG et al. (1996) Acute phase response and plasma carotenoid concentrations in older women: findings from the nun study. Nutrition. PMID 8878137
- Moise AR et al. (2004) Identification of all-trans-retinol:all-trans-13,14-dihydroretinol saturase. J Biol Chem. PMID 15358783
- Amir H et al. (1999) Lycopene and 1,25-dihydroxyvitamin D3 cooperate in the inhibition of cell cycle progression and induction of differentiation in HL-60 leukemic cells. Nutr Cancer. PMID 10227052
- Torma H et al. (1996) Vitamin D analogs affect the uptake and metabolism of retinol by human epidermal keratinocytes in culture. J Investig Dermatol Symp Proc. PMID 9627692
- Waagmeester A et al. (2009) Pathway enrichment based on text mining and its validation on carotenoid and vitamin A metabolism. OMICS. PMID 19715393
- Hidiroglou M et al. (1986) Interrelationships among liposoluble vitamins in ruminants. Am J Vet Res. PMID 3019190
- Czeczuga-Semeniuk E et al. (2003) Preliminary identification of carotenoids in malignant and benign neoplasms of the breast and surrounding fatty tissue. Neoplasma. PMID 12937841
- Sies H et al. (1992) Antioxidant functions of vitamins. Vitamins E and C, beta-carotene, and other carotenoids. Ann N Y Acad Sci. PMID 1444060
- Sun Y et al. (2008) Identification and characterization of a novel mouse peroxisome proliferator-activated receptor alpha-regulated and starvation-induced gene, Ppsig. Int J Biochem Cell Biol. PMID 18289917
- VandenLangenberg GM et al. (1996) Influence of using different sources of carotenoid data in epidemiologic studies. J Am Diet Assoc. PMID 8948389